# Sptlc1, serine palmitoyltransferase, long chain base subunit 1 (Mus musculus)

Lipid-related gene in the LIPID MAPS Proteome Database (LMP002171). Gene ID 268656. UniProt O35704.

Synonyms: AW552086; C77762; E030036H05; Lcb1
Alternate names: serine palmitoyltransferase 1; SPT1; LCB 1; SPT 1; serine-palmitoyl-CoA transferase 1; long chain base biosynthesis protein 1
Map Location: 13 B1 13
EC Number: 2.3.1.50
Catalytic Activity: Palmitoyl-CoA + L-serine = CoA + 3-dehydro-D- sphinganine + CO(2).
Cofactor: Name=pyridoxal 5'-phosphate; Xref=ChEBI:CHEBI:597326; Evidence={ECO:0000250};
Function: Serine palmitoyltransferase (SPT). The heterodimer formed with SPTLC2 or SPTLC3 constitutes the catalytic core. The composition of the serine palmitoyltransferase (SPT) complex determines the substrate preference. The SPTLC1-SPTLC2-SPTSSA complex shows a strong preference for C16-CoA substrate, while the SPTLC1-SPTLC3-SPTSSA isozyme uses both C14-CoA and C16-CoA as substrates. The SPTLC1-SPTLC2-SPTSSB complex displays a strong preference for C18-CoA substrate, while the SPTLC1-SPTLC3-SPTSSB isozyme has the ability to use a broader range of acyl-CoAs (By similarity). {ECO:0000250}.
Pathway: Lipid metabolism; sphingolipid metabolism.
Ptm: Phosphorylation at Tyr-164 inhibits activity and promotes cell survival. {ECO:0000250}.
Similarity: Belongs to the class-II pyridoxal-phosphate-dependent aminotransferase family. {ECO:0000305}.
Subcellular Location: Endoplasmic reticulum membrane {ECO:0000269 PubMed:1317856}; Single-pass membrane protein {ECO:0000269 PubMed:1317856}.
Subunit: Heterodimer with SPTLC2 or SPTLC3. Component of the serine palmitoyltransferase (SPT) complex, composed of SPTLC1, either SPTLC2 or SPTLC3, and either SPTSSA or SPTSSB. Interacts with SPTSSA and SPTSSB; the interaction is direct. Interacts with ORMDL3 (By similarity). {ECO:0000250}.
Tissue Specificity: Expressed in a variety of tissues. Highest expression in brain, kidney and liver.
KEGG pathways: Sphingolipid metabolism
BioCyc pathways: ceramide biosynthesis
GO function: pyridoxal phosphate binding (IEA); transferase activity, transferring acyl groups (IEA)
GO process: ceramide biosynthetic process (IMP); sphinganine biosynthetic process (IMP); sphingomyelin biosynthetic process (IMP); sphingosine biosynthetic process (IMP)
GO component: integral component of membrane (IEA); serine C-palmitoyltransferase complex (ISA); SPOTS complex (ISS)
Domains: Aminotransferase, class I/classII; Pyridoxal phosphate-dependent transferase; Pyridoxal phosphate-dependent transferase, major region, subdomain 1; Pyridoxal phosphate-dependent transferase, major region, subdomain 2